cypridina-luciferin:oxygen 2-oxidoreductase(decarboxylating)
KEGG reaction R04063

## Equation
Cypridina luciferin + Oxygen <=> Oxidized Cypridina luciferin + hn + CO2

## Compounds
  Oxygen (C00007, O2)
  CO2 (C00011, CO2)
  hn (C00205)
  Cypridina luciferin (C02825, C22H27N7O)
  Oxidized Cypridina luciferin (C03887, C21H27N7O)

## Substrate-product pairs
  Cypridina luciferin / Oxidized Cypridina luciferin (RC01063)

## Enzymes
  Cypridina-luciferin 2-monooxygenase (EC 1.13.12.6)

## Comment
  multi-step reaction
  possibly intermediate

## Cross-references
  RHEA: 22763
